Ortholog: cytosine permease
KEGG ortholog K10974
Symbol: codB

Functional classification
KEGG Orthology (KO) > Brite Hierarchies > Protein families: signaling and cellular processes > Transporters
Transporters > Other transporters > Electrochemical potential-driven transporters

Genes in model organisms
Escherichia coli K-12 MG1655: codB
Pseudomonas aeruginosa PAO1: codB

Cross-references
COG: COG1457
TC: 2.A.39.1

References
Danielsen S et al. Characterization of the Escherichia coli codBA operon encoding cytosine permease and cytosine deaminase. Mol Microbiol 6:1335-44 (1992) PMID:1640834
